Tyrosine metabolism in Corynebacterium striatum
Subsystem of iCstr1116FB23 (BioModels MODEL2304270004), a genome-scale metabolic model of Corynebacterium striatum. It holds 8 reactions and 9 genes.

reaction | equation | compartment | EC | gene rule | PMID
DHPDO: 3 4 dihydroxyphenylacetate 2 3 dioxygenase | 3-4-Dihydroxyphenylacetate + O2 => 2-Hydroxy-5-carboxymethylmuconate-Semialdehyde + H+ | default | 1.13.11.15 | - | -
CMCMSAD: 4 carboxy 2 hydroxymuconate 6 semialdehyde dehydrogenase | 2-Hydroxy-5-carboxymethylmuconate-Semialdehyde + H2O + NAD+ => 5-Carboxymethyl-2-hydroxymuconate + 2 H+ + NADH | default | 1.1.1.312, 1.2.1.60 | I6I73_08055 | -
CMHMI: 5 carboxymethyl 2 hydroxymuconate delta isomerase | 5-Carboxymethyl-2-hydroxymuconate => 5-Carboxy-2-oxohept-3-enedioate | default | 5.3.3.10 | - | -
OHEDH: 2-oxo-hept-3-ene-1,7-dioate hydratase | 2-Oxohept-3-ene-1,7-dioate + H2O => 2,4-Dihydroxyhept-2-enedioate | default | 4.2.1.- | I6I73_08065 | -
DHEDAA: 2,4-dihydroxyhept-2-ene-1,7-dioic acid aldolase | 2,4-Dihydroxyhept-2-enedioate => Pyruvate + Succinic semialdehyde | default | 4.1.2.52 | I6I73_08070 | -
SSALx: Succinate-semialdehyde dehydrogenase (NAD) | H2O + NAD+ + Succinic semialdehyde => 2 H+ + NADH + Succinate | default | 1.2.1.16, 1.2.1.24 | I6I73_08075 or I6I73_02965 or I6I73_04360 or I6I73_04370 | -
SSALy: Succinate-semialdehyde dehydrogenase (NADP) | H2O + NADP+ + Succinic semialdehyde => 2 H+ + NADPH + Succinate | default | 1.2.1.16, 1.2.1.79 | I6I73_08075 or I6I73_02965 or I6I73_04360 or I6I73_04370 | -
TYRTA: Tyrosine transaminase | 2-Oxoglutarate + L-Tyrosine <=> 3-(4-Hydroxyphenyl)pyruvate + L-Glutamate | default | 2.6.1.1, 2.6.1.5, 2.6.1.57, 2.6.1.9 | I6I73_09020 or I6I73_05035 | -